# Gα12 (Guanine nucleotide-binding protein subunit alpha-12, GNA12, UniProt Q03113)

Organism: Homo sapiens

## Function
Guanine nucleotide-binding proteins (G proteins) are involved as modulators or transducers in various transmembrane signaling systems